Curated chemical-gene interactions, Comparative Toxicogenomics Database
Organism: Homo sapiens

The compound results in decreased activity of protein:
- CYP1A1, CYP1B1 (PMID 33814510)

Interactions in context:
- BPHL protein results in increased hydrolysis of the compound (PMID 15832508)

Compound: Valacyclovir (MeSH D000077483)
